pgpC-tadA
Escherichia coli K-12 MG1655, RegulonDB 14.5

Location: 2697354-2698550, reverse strand
Promoter sequences: the transcription start is the capital letter

Genes in order:
1. pgpC (b2560): phosphatidylglycerophosphatase C
2. tadA (b2559): tRNA adenosine34 deaminase

Transcription units:
- pgpC, tadA, from promoter pgpCp (sigma32), start -88 from pgpC, sequence tttatattccattgccgctaattgccatgaattaaaaattccagttagccatgatgcggtCgattgttgccggaaaagtga; repressed by NsrR. Weak evidence.
